Pathway: UMP biosynthesis via de novo pathway
Organism: Shouchella clausii (strain KSM-K16) (Alkalihalobacillus clausii)

Class: Pyrimidine metabolism

Sub-pathway: (S)-dihydroorotate from bicarbonate
Step 2 of 3: Aspartate carbamoyltransferase catalytic subunit, gene pyrB (ABC2336), UniProt Q5WFI9, EC 2.1.3.2
  carbamoyl phosphate + L-aspartate = N-carbamoyl-L-aspartate + phosphate + H(+) [RHEA:20013]
  Function: Catalyzes the condensation of carbamoyl phosphate and aspartate to form carbamoyl aspartate and inorganic phosphate, the committed step in the de novo pyrimidine nucleotide biosynthesis pathway.
  Evidence for the pathway: by sequence model
Step 3 of 3: Dihydroorotase, gene pyrC (ABC2335), UniProt Q5WFJ0, EC 3.5.2.3
  (S)-dihydroorotate + H2O = N-carbamoyl-L-aspartate + H(+) [RHEA:24296]
  Cofactors: Zn(2+)
  Function: Catalyzes the reversible cyclization of carbamoyl aspartate to dihydroorotate.
  Evidence for the pathway: by sequence model

Sub-pathway: orotate from (S)-dihydroorotate (NAD(+) route)
Step 1 of 1: Dihydroorotate dehydrogenase B (NAD(+)), catalytic subunit, gene pyrD (ABC2331), UniProt Q5WFJ4, EC 1.3.1.14
  (S)-dihydroorotate + NAD(+) = orotate + NADH + H(+) [RHEA:13513]
  Cofactors: FMN
  Location: Cytoplasm
Step 1 of 1: Dihydroorotate dehydrogenase B (NAD(+)), electron transfer subunit, gene pyrK (ABC2332), UniProt Q5WFJ3
  Cofactors: [2Fe-2S] cluster, FAD
  Function: Responsible for channeling the electrons from the oxidation of dihydroorotate from the FMN redox center in the PyrD type B subunit to the ultimate electron acceptor NAD(+).
  Evidence for the pathway: by sequence model

Sub-pathway: UMP from orotate
Step 2 of 2: Orotidine 5'-phosphate decarboxylase, gene pyrF (ABC2330), UniProt Q5WFJ5, EC 4.1.1.23
  orotidine 5'-phosphate + H(+) = UMP + CO2 [RHEA:11596]
  Function: Catalyzes the decarboxylation of orotidine 5'-monophosphate (OMP) to uridine 5'-monophosphate (UMP).
  Evidence for the pathway: by sequence model
